Plagl2 (MGI:MGI:1933165)
GO-CAM causal activity model. Organism: Mus musculus.

Annotated activities:
- Plagl2 has DNA-binding transcription activator activity, RNA polymerase II-specific [sequence orthology: GO_REF:0000008]
- Plagl2 acts causally upstream of or within post-embryonic development [mutant phenotype: PMID 17983586]
- Plagl2 acts causally upstream of or within positive regulation of transcription by RNA polymerase II [direct assay: PMID 11832486]
- Plagl2 acts causally upstream of or within lipid metabolic process [mutant phenotype: PMID 17983586]
- Plagl2 acts causally upstream of or within positive regulation of intrinsic apoptotic signaling pathway [direct assay: PMID 11832486]
- Plagl2 acts causally upstream of or within chylomicron assembly [mutant phenotype: PMID 17983586]
- Plagl2 has sequence-specific DNA binding [sequence orthology: GO_REF:0000008]
Other statements:
- Plagl2 (located in nucleus) [direct assay: PMID 11832486]